Regulon: ArcR regulon
Organism: Staphylococcus carnosus subsp. carnosus TM300
Source: RegPrecise 3
Regulator type: Transcription factor
Regulation mode: activator
Size: 3 genes in 1 operons
Method: comparative genomics reconstruction; positions are relative to the first gene's start codon
Biological process: Arginine degradation
Effector: Arginine
Regulator family: CRP
Regulator locus tag: Sca_2083
Regulog: ArcR - Staphylococcaceae

Regulated operons:
- arcA-arcD-arcR. Site: ATGTGATTTTAATCACAT at -74 (score 6.4). Genes: arcA (Sca_2085): arginine deiminase; arcD (Sca_2084): arginine/ornithine antiporter; arcR (Sca_2083): transcription regulator of arginine catabolism, Crp/Fnr family.
